EC 1.3.1.22: 3-oxo-5alpha-steroid 4-dehydrogenase (NADP(+))

Reaction catalysed:
- a 3-oxo-5alpha-steroid + NADP(+) = a 3-oxo-Delta(4)-steroid + NADPH + H(+)
Other names: 3-oxo-5alpha-steroid 4-dehydrogenase; cholestenone 5alpha-reductase
Comments:
- The enzyme catalyzes the conversion of assorted 3-oxo-Delta(4) steroids into their corresponding 5alpha form.
- Substrates for the mammalian enzyme include testosterone, progesterone, and corticosterone.
- Substrates for the plant enzyme are brassinosteroids such as campest-4-en-3-one and (22alpha)-hydroxy-campest-4-en-3-one. cf. EC 1.3.99.5.
- Formerly EC 1.3.1.4 and EC 1.3.1.30.
Class: Oxidoreductases (EC 1.-.-.-) > Acting on the CH-CH group of donors (EC 1.3.-.-) > With NAD(+) or NADP(+) as acceptor (EC 1.3.1.-)
Rhea reactions: 5alpha-pregnane-3,20-dione + NADP(+) = progesterone + NADPH + H(+) (RHEA:21952); 17beta-hydroxy-5alpha-androstan-3-one + NADP(+) = testosterone + NADPH + H(+) (RHEA:50820); a 3-oxo-5alpha-steroid + NADP(+) = a 3-oxo-Delta(4)-steroid + NADPH + H(+) (RHEA:54384)
Pathways recorded on its proteins:
- Protein modification; protein glycosylation (8)
- Plant hormone biosynthesis; brassinosteroid biosynthesis (4)

Swiss-Prot proteins (22 in 15 organisms):
- Ailuropoda melanoleuca (Giant panda): SRD5A3 (D2HBV9)
- Arabidopsis thaliana (Mouse-ear cress): DET2 (Q38944)
- Bos taurus (Bovine): SRD5A1 (A5PJS2)
- Brachypodium distachyon (Purple false brome) (Trachynia distachya): DET2 (I1HTF7)
- Danio rerio (Zebrafish) (Brachydanio rerio): srd5a3 (Q5RIU9)
- Gossypium hirsutum (Upland cotton) (Gossypium mexicanum): DET2 (Q2QDF6)
- Homo sapiens (Human): SRD5A1 (P18405), SRD5A2 (P31213), SRD5A3 (Q9H8P0)
- Macaca fascicularis (Crab-eating macaque) (Cynomolgus monkey): SRD5A1 (Q28891), SRD5A2 (Q28892)
- Mesocricetus auratus (Golden hamster): Srd5a3 (C7T2J9)
- Mus musculus (Mouse): Srd5a1 (Q68FF9), Srd5a2 (Q99N99), Srd5a3 (Q9WUP4)
- Rattus norvegicus (Rat): Srd5a1 (P24008), Srd5a2 (P31214), Srd5a3 (Q5RJM1)
- Solanum lycopersicum (Tomato) (Lycopersicon esculentum): DET2 (Q5K2N1)
- Sus scrofa (Pig): SRD5A2 (O18765)
- Xenopus laevis (African clawed frog): srd5a3 (Q8AVI9)
- Xenopus tropicalis (Western clawed frog) (Silurana tropicalis): srd5a3 (Q0P4J9)
